MNXR197297: ceramidase

Reaction: hexadecanoate (MNXM108) + sphing-4-enine (MNXM1364420) + H(+) (MNXM1) = N-palmitoyl-d-sphingosine (MNXM1371308) + H2O (WATER)
Mass and charge balanced.
EC numbers: 3.5.1.23 (ceramidase)

The same reaction in each source database:
- SABIO-RK 13532: H2O + N-Palmitoylsphingosine = Palmitate + Sphingosine
